MNXR118440: flavonoid 3',5'-methyltransferase

Reaction: S-adenosyl-L-homocysteine (MNXM1102167) + a 3',5'-dimethoxyflavonoid (MNXM114613) = S-adenosyl-L-methionine (MNXM1363767) + a 5'-hydroxy-3'-methoxyflavonoid (MNXM148717)
Not balanced or not checked.
EC numbers: 2.1.1.267 (flavonoid 3',5'-methyltransferase)

The same reaction in each source database:
- MetaCyc RXN-13956: S-adenosyl-L-methionine + a 5'-hydroxy-3'-methoxyflavonoid => S-adenosyl-L-homocysteine + a 3',5'-dimethoxyflavonoid
